Organism: Mus musculus

Ligands in cell-cell communication lists:
1. Mepe (Matrix extracellular phosphoglycoprotein): listed by Baccin 2020, Cain 2020, ConnectomeDB2025, LIANA mouse consensus, OmniPath ligrecextra, Skelly 2018; inferred from the human pair; other ligand; curators' verdict: not expressed; PMID 15664000
2. Fgf23 (Fibroblast growth factor 23): listed by Baccin 2020, Cain 2020, LIANA mouse consensus, OmniPath ligrecextra, Skelly 2018; inhibition; GrowthFactor; secreted ligand; curators' verdict: not expressed; PMID 11409890
3. Dmp1 (Dentin matrix acidic phosphoprotein 1): listed by CellTalkDB, LIANA mouse consensus; PMID 22339660

Receptor: Phex
Protein name: Phosphate-regulating neutral endopeptidase PHEX